Erbin (MGI:MGI:1890169)
GO-CAM causal activity model. Organism: Mus musculus.

Annotated activities:
- Erbin acts causally upstream of or within protein targeting [direct assay: PMID 10878805]
- Erbin has protein binding; input Erbb2 [physical interaction: PMID 10878805]
Other statements:
- Erbin (located in basolateral plasma membrane) [direct assay: PMID 10878805]